RHEA:82151: (S)-1-pyrroline-5-carboxylate + L-arginine + S-adenosyl-L-methionine + 2 ATP = peramine + 2 AMP + S-adenosyl-L-homocysteine + 2 diphosphate + H2O + 2 H(+)

Participants:
- (S)-1-pyrroline-5-carboxylate: CHEBI:17388; formula C5H6NO2, charge -1; SMILES O=C([O-])[C@@H]1CCC=N1
- L-arginine [L-argininium(1+)]: CHEBI:32682; formula C6H15N4O2, charge 1; SMILES NC(=[NH2+])NCCC[C@H]([NH3+])C(=O)[O-]
- S-adenosyl-L-methionine [S-adenosyl-L-methionine zwitterion]: CHEBI:59789; formula C15H23N6O5S, charge 1; SMILES C[S+](CC[C@H]([NH3+])C(=O)[O-])C[C@H]1O[C@@H](n2cnc3c(N)ncnc32)[C@H](O)[C@@H]1O
- 2 x ATP [ATP(4−)]: CHEBI:30616; formula C10H12N5O13P3, charge -4; SMILES Nc1ncnc2c1ncn2[C@@H]1O[C@H](COP(=O)([O-])OP(=O)([O-])OP(=O)([O-])[O-])[C@@H](O)[C@H]1O
- peramine [peramine(1+)]: CHEBI:232088; formula C12H18N5O, charge 1; SMILES Cn1c(CCCNC(N)=[NH2+])cn2cccc2c1=O
- S-adenosyl-L-homocysteine [S-adenosyl-L-homocysteine zwitterion]: CHEBI:57856; formula C14H20N6O5S, charge 0; SMILES Nc1ncnc2c1ncn2[C@@H]1O[C@H](CSCC[C@H]([NH3+])C(=O)[O-])[C@@H](O)[C@H]1O
- H2O [water]: CHEBI:15377; formula H2O, charge 0; SMILES O
- 2 x AMP [adenosine 5'-monophosphate(2−)]: CHEBI:456215; formula C10H12N5O7P, charge -2; SMILES Nc1ncnc2c1ncn2[C@@H]1O[C@H](COP(=O)([O-])[O-])[C@@H](O)[C@H]1O
- 2 x diphosphate [diphosphate(3−)]: CHEBI:33019; formula HO7P2, charge -3; SMILES O=P([O-])([O-])OP(=O)([O-])O
- 2 x H(+) [hydron]: CHEBI:15378; formula H, charge 1; SMILES [H+]
Reaction SMILES (left to right): [H][C@@]1(C(=O)[O-])CCC=N1.NC(=[NH2+])NCCC[C@H]([NH3+])C(=O)[O-].C[S+](CC[C@H]([NH3+])C(=O)[O-])C[C@H]1O[C@@H](N2C=NC3=C2N=CN=C3N)[C@H](O)[C@@H]1O.NC1=NC=NC2=C1N=CN2[C@@H]1O[C@H](COP(=O)([O-])OP(=O)([O-])OP(=O)([O-])[O-])[C@@H](O)[C@H]1O.NC1=NC=NC2=C1N=CN2[C@@H]1O[C@H](COP(=O)([O-])OP(=O)([O-])OP(=O)([O-])[O-])[C@@H](O)[C@H]1O>>CN1C(=O)C2=CC=CN2C=C1CCCNC(N)=[NH2+].NC1=NC=NC2=C1N=CN2[C@@H]1O[C@H](COP(=O)([O-])[O-])[C@@H](O)[C@H]1O.NC1=NC=NC2=C1N=CN2[C@@H]1O[C@H](COP(=O)([O-])[O-])[C@@H](O)[C@H]1O.NC1=NC=NC2=C1N=CN2[C@@H]1O[C@H](CSCC[C@H]([NH3+])C(=O)[O-])[C@@H](O)[C@H]1O.O=P([O-])([O-])OP(=O)([O-])O.O=P([O-])([O-])OP(=O)([O-])O.[H]O[H].[H+].[H+]
Status: approved, chemically balanced.
Cross-references: MetaCyc RXN-16089

Enzymes curated in Swiss-Prot (3 proteins, 3 organisms):
- Epichloe festucae (strain Fl1): perA, Peramine synthetase A (Q4H424; physiological direction left-to-right; experimental; PMID:16091042)
- Metarhizium rileyi (Nomuraea rileyi): ppzA, Peramine synthetase ppzA (A0A166YZW0; physiological direction left-to-right; experimental; PMID:30452111)
- Metarhizium majus (strain ARSEF 297): ppzA, Peramine synthetase ppzA (A0A455ZJD4; physiological direction left-to-right; by similarity)

Literature: PMID:31801877, PMID:16091042, PMID:30452111
